Kinetic measurements of one enzymatic reaction
Ascaris suum: phosphoenolpyruvate carboxykinase (GTP) (EC 4.1.1.32).
  - forward direction; recombinant; pH 7.4, 25 °C; Km(ITP) 0.0001 ± 1e-05 M, kcat/Km(ITP) 1.563e+05 ± 1.717e+04 M^-1 s^-1, concentration(Oxaloacetate) 0.002 M, kcat 15.63 ± 0.7 s^-1
Ascaris suum: phosphoenolpyruvate carboxykinase (GTP) (EC 4.1.1.32), PEPCK (Q05893). Source: Role of cysteine 306 in the catalytic mechanism of Ascaris suum phosphoenolpyruvate carboxykinase (PMID 12127066).
  - reverse direction; recombinant; pH 7.4, 25 °C; concentration(CO2) 0.05 M, concentration(Phosphoenolpyruvate) 0.004 M, kcat/Km(IDP) 2.3e+04 ± 5333 M^-1 s^-1, Km(IDP) 0.0003 ± 7e-05 M, kcat 6.883 ± 0.1 s^-1
  - reverse direction
  - forward direction
Ascaris suum: phosphoenolpyruvate carboxykinase (GTP) (EC 4.1.1.32), PEPCK (Q05893). Source: Stereospecificity of (E)- and (Z)-phosphoenol-alpha-ketobutyrate with chicken liver phosphoenolpyruvate carboxykinase and related phosphoenolpyruvate-utilizing enzymes (PMID 6277364).
  - reverse direction; tissue liver; activated by Mn2+; inhibited by (Z)-Phosphoenol-2-ketobutyrate; rate law Competitive inhibition; pH 7.4, 25 °C; concentration((Z)-Phosphoenol-2-ketobutyrate) 0 to 0.00014 M, concentration(Mn2+) 0.004 M, concentration(Phosphoenolpyruvate) 5e-05 to 0.0025 M, concentration(IDP) 0.002 M, Ki((Z)-Phosphoenol-2-ketobutyrate) 0.000108 ± 3e-06 M
  - reverse direction; tissue liver; activated by Mn2+; inhibited by (E)-Phosphoenol-2-ketobutyrate; rate law Competitive inhibition; pH 7.4, 25 °C; Ki((E)-Phosphoenol-2-ketobutyrate) 3.5e-06 ± 4e-07 M, concentration((E)-Phosphoenol-2-ketobutyrate) 0 to 3.48e-06 M, concentration(IDP) 0.002 M, concentration(Mn2+) 0.004 M, concentration(Phosphoenolpyruvate) 5e-05 to 0.0025 M
Cavia porcellus: phosphoenolpyruvate carboxykinase (GTP) (EC 4.1.1.32). Source: Nucleotide specificity of pyruvate kinase and phosphoenolpyruvate carboxykinase (PMID 1009117).
  - reverse direction; tissue liver; rate law Michaelis-Menten; pH 7.4, 25 °C; Vmax 4.833e-07 mol s^-1 g^-1, Km(IDP) 3.4e-05 M, concentration(Phosphoenolpyruvate) 0.0005 M
Gallus gallus: phosphoenolpyruvate carboxykinase (GTP) (EC 4.1.1.32).
  - reverse direction; pH 7.4, 25 °C; Vmax 0.0001167 katal g^-1, Ki((Z)-3-Bromo-phosphoenolpyruvate) 9.4e-06 ± 1.9e-06 M, concentration(Phosphoenolpyruvate) 0 to 0.002 M, Km(Phosphoenolpyruvate) 0.000167 M, concentration(IDP) 0.002 M, concentration(Mn2+) 0.004 M, Ki((E)-3-Fluoro-phosphoenolpyruvate) 2.3e-05 ± 3e-06 M, Vmax/Km(Phosphoenolpyruvate) 700 s^-1 g^-1
  - reverse direction; pH 7.5, 22 °C; concentration(CO2) 0 to 0.2 M, Km(CO2) 0.0095 ± 0.0003 M, kcat 0.44 s^-1, concentration(ITP) 0.002 M, concentration(Phosphoenolpyruvate) 0.002 M, Vmax 6.167e-06 ± 1.667e-07 katal g^-1, concentration(Mn2+) 0.004 M
  - reverse direction; pH 7.5, 22 °C; concentration(Mn2+) 0.004 M, concentration(CO2) 0.2 M, Km(Phosphoenolpyruvate) 6.5e-05 ± 7e-06 M, kcat 3.18 s^-1, concentration(Phosphoenolpyruvate) 0 to 0.002 M, Vmax 4.417e-05 ± 5e-07 katal g^-1, concentration(IDP) 0.002 M
  - reverse direction; pH 7.5, 22 °C; Vmax 1.117e-05 ± 1.667e-07 katal g^-1, concentration(CO2) 0.2 M, concentration(Phosphoenolpyruvate) 0 to 0.002 M, concentration(IDP) 0.002 M, concentration(Mn2+) 0.004 M, Km(Phosphoenolpyruvate) 7.1e-05 ± 7e-06 M, kcat 0.8 s^-1
  - reverse direction; pH 7.5, 22 °C; concentration(Mn2+) 0.004 M, concentration(Phosphoenolpyruvate) 0.002 M, concentration(CO2) 0.2 M, Vmax 4.583e-05 ± 5e-07 katal g^-1, Km(IDP) 7.8e-05 ± 1e-06 M, kcat 3.3 s^-1, concentration(IDP) 0 to 0.002 M
Gallus gallus: phosphoenolpyruvate carboxykinase (GTP) (EC 4.1.1.32). Source: Stereoselective interactions of phosphoenolpyruvate analogues with phosphoenolpyruvate-utilizing enzymes (PMID 5484464).
  - reverse direction; tissue liver; inhibited by L-Phospholactate; rate law Competitive inhibition; pH 7.5, 25 °C; concentration(unknown compound) 0.0062 mg/ml, concentration(CO2) 0.05 M, Km(Phosphoenolpyruvate) 1.11e-05 ± 1.3e-06 M, Ki(L-Phospholactate) 2.77e-05 ± 3e-06 M, concentration(L-Phospholactate) 0 to 0.000235 M, concentration(IDP) 0.00125 M, concentration(Phosphoenolpyruvate) 5e-06 to 2.5e-05 M
  - reverse direction; tissue liver; inhibited by D-Phospholactate; rate law Competitive inhibition; pH 7.5, 25 °C; concentration(Phosphoenolpyruvate) 5e-06 to 2.5e-05 M, concentration(unknown compound) 0.0062 mg/ml, concentration(CO2) 0.05 M, Ki(D-Phospholactate) 0.000292 ± 5e-06 M, concentration(D-Phospholactate) 0 to 0.00135 M, concentration(IDP) 0.00125 M, Km(Phosphoenolpyruvate) 1.11e-05 ± 1.3e-06 M
  - reverse direction; tissue liver; inhibited by 2-Phosphoglycolate; rate law Mixed inhibition; pH 7.5, 25 °C; concentration(Phosphoenolpyruvate) 5e-06 to 2.5e-05 M, concentration(2-Phosphoglycolate) 0 to 0.000864 M, Ki(2-Phosphoglycolate) 0.00064 ± 2.5e-05 M, concentration(CO2) 0.05 M, Km(Phosphoenolpyruvate) 1.11e-05 ± 1.3e-06 M, concentration(unknown compound) 0.0062 mg/ml, Ki(2-Phosphoglycolate) 0.000729 ± 2.9e-05 M, concentration(IDP) 0.00125 M
Gallus gallus: phosphoenolpyruvate carboxykinase (GTP) (EC 4.1.1.32), PCK1 (P05153), PCK2 (P21642). Source: Stereospecificity of (E)- and (Z)-phosphoenol-alpha-ketobutyrate with chicken liver phosphoenolpyruvate carboxykinase and related phosphoenolpyruvate-utilizing enzymes (PMID 6277364).
  - reverse direction; tissue liver; activated by Mn2+; inhibited by (Z)-Phosphoenol-2-ketobutyrate; rate law Competitive inhibition; pH 7.4, 25 °C; concentration(IDP) 0.002 M, concentration(Mn2+) 0.004 M, concentration(Phosphoenolpyruvate) 5e-05 to 0.0025 M, Ki((Z)-Phosphoenol-2-ketobutyrate) 3.2e-05 ± 1e-06 M, concentration((Z)-Phosphoenol-2-ketobutyrate) 0 to 0.00014 M
Gallus gallus: phosphoenolpyruvate carboxykinase (GTP) (EC 4.1.1.32), PCK2 (P21642). Source: pH dependence of the reaction catalyzed by avian mitochondrial phosphoenolpyruvate carboxykinase (PMID 15170343).
  - reverse direction; tissue liver; rate law Michaelis-Menten; pH 6.25, 25 °C; concentration(IDP) 0.002 M, concentration(CO2) 0.2 M, kcat 2.8 s^-1, kcat/Km(Phosphoenolpyruvate) 2.383e+04 M^-1 s^-1
  - reverse direction; tissue liver; rate law Michaelis-Menten; pH 6.25, 25 °C; concentration(CO2) 0.2 M, concentration(Phosphoenolpyruvate) 0.002 M, kcat/Km(IDP) 2.5e+04 M^-1 s^-1, kcat 4.333 s^-1
  - reverse direction; tissue liver; rate law Michaelis-Menten; pH 6.25, 25 °C; concentration(IDP) 0.002 M, kcat 3.717 s^-1, kcat/Km(CO2) 3500 M^-1 s^-1, concentration(Phosphoenolpyruvate) 0.002 M
Gallus gallus: phosphoenolpyruvate carboxykinase (GTP) (EC 4.1.1.32), PCK2 (P21642). Source: An active-site lysine in avian liver phosphoenolpyruvate carboxykinase (PMID 1909575).
  - reverse direction; tissue liver; cofactor Mn2+; pH 7.5, 22 °C; concentration(ITP) 0.002 M, kcat 2.45 s^-1, concentration(CO2) 0 to 0.2 M, Vmax 3.4e-05 ± 1.167e-06 katal g^-1, Km(CO2) 0.012 ± 0.0004 M, concentration(Phosphoenolpyruvate) 0.002 M, concentration(Mn2+) 0.004 M
  - reverse direction; tissue liver; cofactor Mn2+; pH 7.5, 22 °C; concentration(Mn2+) 0.004 M, kcat 0.7 s^-1, concentration(IDP) 0 to 0.002 M, concentration(Phosphoenolpyruvate) 0.002 M, Km(IDP) 9.5e-05 ± 1e-05 M, Vmax 9.667e-06 ± 1.167e-06 katal g^-1, concentration(CO2) 0.2 M
Gallus gallus: phosphoenolpyruvate carboxykinase (GTP) (EC 4.1.1.32), PCK2 (P21642). Source: Kinetic studies with cytosol and mitochondrial phosphoenolpyruvate carboxykinases (PMID 5495152).
  - forward direction; tissue liver; cofactor Mn2+; rate law Michaelis-Menten; pH 7, 37 °C; Km(Oxaloacetate) 9.1e-06 ± 5e-07 M, concentration(Mn2+) 0.001 M, concentration(unknown compound) 6.667e-09 katal l^-1, concentration(ITP) 0.0008 M
  - forward direction; tissue liver; cofactor Mg2+; rate law Michaelis-Menten; pH 7, 37 °C; concentration(ITP) 0.0008 M, Km(Oxaloacetate) 2.2e-05 ± 2e-06 M, concentration(Mg2+) 0.001 M, concentration(unknown compound) 2e-08 katal l^-1
Gallus gallus: phosphoenolpyruvate carboxykinase (GTP) (EC 4.1.1.32), PCK2 (P21642). Source: The role of cations in avian liver phosphoenolpyruvate carboxykinase catalysis. Activation and regulation (PMID 6796577).
  - forward direction; tissue liver; activated by Mn2+; pH 7.4, 25 °C; Km(Oxaloacetate) 9.3e-06 M, concentration(Mn2+) 0.0005 M, Kd(Oxaloacetate) 5.3e-05 M, Kd(Mn2+) 0.0128 M, Vmax 0.0003333 katal g^-1, concentration(Oxaloacetate) 1e-08 to 0.0001 M, concentration(ITP) 0.001 M
  - forward direction; tissue liver; activated by Mg2+, Mn2+; pH 7.4, 25 °C; Km(Oxaloacetate) 1.5e-05 M, concentration(ITP) 0.002 M, concentration(Oxaloacetate) 0.002 M, concentration(Mg2+) 0.001 M, Kd(Oxaloacetate) 6.7e-05 M, concentration(Mn2+) 5e-05 M
  - forward direction; tissue liver; activated by Mg2+; pH 7.4, 25 °C; Km(Mg2+) 0.0025 M, Km(Mg2+) 0.0016 ± 0.0001 M, concentration(Mg2+) 0.001 to 0.1 M, Vmax 0.0001667 katal g^-1, concentration(ITP) 0.001 M, concentration(Oxaloacetate) 0.002 M
  - forward direction; tissue liver; activated by Co2+; pH 7.4, 25 °C; concentration(Co2+) 0.0001 to 0.005 M, concentration(ITP) 0.001 M, Km(Co2+) 0.0012 M, Vmax 0.0002567 katal g^-1, concentration(Oxaloacetate) 0.001 M, Km(Co2+) 0.00022 M
  - forward direction; tissue liver; activated by Co2+; pH 7.4, 25 °C; concentration(Co2+) 0.0002 to 0.01 M, Km(Co2+) 0.0067 M, Vmax 0.0001667 katal g^-1, concentration(Oxaloacetate) 0.001 M, concentration(ITP) 0.001 M
  - forward direction; tissue liver; activated by Mg2+, Mn2+; pH 7.4, 25 °C; concentration(Mn2+) 1e-06 to 0.001 M, concentration(ITP) 0.001 M, Km(Mn2+) 1.4e-06 M, Vmax 0.0006833 katal g^-1, concentration(Oxaloacetate) 0.002 M, concentration(Mg2+) 0.001 to 0.002 M
  - forward direction; tissue liver; activated by Co2+, Mg2+; pH 7.4, 25 °C; concentration(Oxaloacetate) 0.002 M, Km(Co2+) 6e-07 M, concentration(ITP) 0.001 M, concentration(Co2+) 0.001 M, concentration(Mg2+) 0.001 M, Vmax 0.0001533 katal g^-1
  - forward direction; tissue liver; activated by Fe2+, Mg2+; pH 7.4, 25 °C; concentration(Oxaloacetate) 0.002 M, concentration(Fe2+) 1e-06 to 0.0002 M, Km(Fe2+) 3.3e-06 M, concentration(ITP) 0.001 M, Vmax 0.0001033 katal g^-1, concentration(Mg2+) 0.001 M
  - forward direction; tissue liver; activated by Zn2+, Mg2+; pH 7.4, 25 °C; concentration(ITP) 0.001 M, Km(Zn2+) 1e-05 M, Vmax 0.00019 katal g^-1, concentration(Zn2+) 1e-06 to 0.0002 M, concentration(Mg2+) 0.001 M, concentration(Oxaloacetate) 0.002 M
  - forward direction; tissue liver; activated by Mg2+, Cd2+; pH 7.4, 25 °C; concentration(ITP) 0.001 M, concentration(Mg2+) 0.001 M, Vmax 0.0001167 katal g^-1, Km(Cd2+) 1.2e-05 M, concentration(Cd2+) 1e-06 to 0.0002 M, concentration(Oxaloacetate) 0.002 M
  - reverse direction; tissue liver; activated by Mn2+; pH 7.4, 25 °C; Vmax 7e-05 katal g^-1, concentration(Mn2+) 5e-06 to 0.001 M, concentration(Phosphoenolpyruvate) 0.001 M, Km(Mn2+) 9e-06 M, concentration(IDP) 0.00099 M
  - reverse direction; tissue liver; activated by Mn2+; pH 7.4, 25 °C; concentration(IDP) 0.00099 M, concentration(Mn2+) 0.001 M, concentration(Phosphoenolpyruvate) 0.001 M, Km(Mn2+) 0.00033 M
  - reverse direction; tissue liver; activated by Mg2+; pH 7.4, 25 °C; concentration(Ethylenediaminetetraacetic acid) 0.05, Km(Mg2+) 0.0017 M, concentration(Mg2+) 0.001 to 0.01 M, concentration(IDP) 0.00099 M, concentration(Phosphoenolpyruvate) 0.001 M, Vmax 1.667e-06 katal g^-1
  - reverse direction; tissue liver; activated by Co2+; pH 7.4, 25 °C; concentration(IDP) 0.00099 M, Km(Co2+) 0.00078 M, Km(Co2+) 0.0016 M, Vmax 2e-05 katal g^-1, concentration(Co2+) 5e-05 to 0.005 M, concentration(Phosphoenolpyruvate) 0.001 M
  - reverse direction; tissue liver; activated by Mn2+, Mg2+; pH 7.4, 25 °C; Km(Mn2+) 4.5e-06 M, concentration(Phosphoenolpyruvate) 0.001 M, Vmax 3.667e-05 katal g^-1, concentration(IDP) 0.00099 M, concentration(Mg2+) 0.004 M, concentration(Mn2+) 2.5e-06 to 0.001 M
  - reverse direction; tissue liver; activated by Mg2+, Co2+; pH 7.4, 25 °C; concentration(IDP) 0.00099 M, concentration(Mg2+) 0.004 M, Vmax 1e-08 katal g^-1, concentration(Co2+) 0 to 0.001 M, concentration(Phosphoenolpyruvate) 0.001 M, Km(Co2+) 4.8e-06 M
  - reverse direction; tissue liver; activated by Mg2+, Mn2+; pH 7.4, 25 °C; concentration(IDP) 0.001 M, Km(Phosphoenolpyruvate) 9.3e-05 M, concentration(Mn2+) 0.0001 M, concentration(Mg2+) 0.004 M, concentration(Phosphoenolpyruvate) 2.5e-05 to 0.0005 M
  - forward direction; tissue liver; activated by Mn2+; pH 7.4, 25 °C; Km(Mn2+) 0.00014 M, concentration(ITP) 0.0001 to 0.001 M, Activation constant(Mn2+) 1.7e-05 M, Km(Mn2+) 2e-06 ± 5e-07 M, concentration(Mn2+) 7.5e-07 to 0.001 M, concentration(Oxaloacetate) 0.002 M
Gallus gallus: phosphoenolpyruvate carboxykinase (GTP) (EC 4.1.1.32), PCK2 (P21642). Source: The purification, characterization, and activation of phosphoenolpyruvate carboxykinase from chicken liver mitochondria (PMID 7068603).
  - reverse direction; tissue liver; activated by Mn2+; rate law Michaelis-Menten; pH 7.5, 25 °C; Vmax 0.00012 ± 3.333e-06 mol s^-1 g^-1, concentration(IDP) 0.00402 M, concentration(CO2) 0.1 M, concentration(Phosphoenolpyruvate) 5e-05 to 0.0004 M, concentration(Mn2+) 0.004 M, Km(Phosphoenolpyruvate) 6.7e-05 ± 5e-06 M, Km(Phosphoenolpyruvate) 0.000155 ± 1.1e-05 M
  - reverse direction; tissue liver; activated by Mn2+; rate law Michaelis-Menten; pH 7.5, 25 °C; Km(CO2) 0.02 ± 0.0015 M, Km(CO2) 0.019 ± 0.0015 M, concentration(IDP) 0.00402 M, Vmax 2.667e-05 to 0.00012 mol s^-1 g^-1, concentration(Mn2+) 0.00025 to 0.004 M, concentration(Phosphoenolpyruvate) 0.002 M, concentration(CO2) 0 to 0.094 M
  - reverse direction; tissue liver; activated by Mn2+; rate law Michaelis-Menten; pH 7.5, 25 °C; concentration(CO2) 0.1 M, Km(IDP) 0.000197 ± 2e-05 M, concentration(Phosphoenolpyruvate) 0.002 M, concentration(IDP) 2e-05 to 0.004 M, Km(IDP) 1.3e-05 ± 5e-06 M, Km(IDP) 0.0002 ± 1e-05 M, concentration(Mn2+) 0.002 M, Vmax 4.5e-05 ± 1.667e-06 mol s^-1 g^-1
  - reverse direction; tissue liver; activated by Mn2+; rate law Michaelis-Menten; pH 7.5, 25 °C; concentration(Mn2+) 0 to 0.025 M, Km(Mn2+) 0.00143 ± 0.0002 M, concentration(CO2) 0.1 M, concentration(Phosphoenolpyruvate) 0.002 M, Vmax 6.667e-05 ± 2.5e-05 mol s^-1 g^-1, concentration(IDP) 0.00402 M, Km(Mn2+) 5.4e-05 ± 7e-06 M
  - reverse direction; tissue liver; activated by Mn2+; rate law Michaelis-Menten; pH 7.5, 25 °C; Vmax 0.00012 ± 3.333e-06 mol s^-1 g^-1, concentration(IDP) 0.00402 M, concentration(Phosphoenolpyruvate) 0.002 M, Km(Mn2+) 8.1e-06 ± 2e-06 M
  - forward direction; tissue liver; activated by Mn2+; rate law Michaelis-Menten; pH 7.4, 25 °C; concentration(Mn2+) 0.004 M, concentration(ITP) 0.002 M, Km(Oxaloacetate) 0.000114 ± 1.4e-05 M
  - forward direction; tissue liver; activated by Mn2+; rate law Michaelis-Menten; pH 7.4, 25 °C; concentration(Mn2+) 0.004 M, Km(ITP) 1.3e-07 ± 2e-08 M, Km(ITP) 4e-05 ± 5e-06 M, concentration(Oxaloacetate) 0.0016 M, Km(ITP) 4.5e-05 ± 1e-05 M
  - forward direction; tissue liver; activated by Mn2+; rate law Michaelis-Menten; pH 7.4, 25 °C; concentration(Oxaloacetate) 0.0016 M, Km(Mn2+) 1.3e-06 ± 2e-07 M, Km(Mn2+) 0.000244 ± 7.1e-05 M, concentration(ITP) 0.002 M
  - reverse direction; tissue liver; activated by Mn2+; inhibited by Oxalate; rate law Noncompetitive inhibition; pH 7.5, 25 °C; concentration(Oxalate) 0 to 0.015 M, concentration(Mn2+) 0.004 M, concentration(CO2) 0.1 M, Ki(Oxaloacetate) 0.0032 ± 0.00017 M, concentration(Phosphoenolpyruvate) 4e-05 to 0.002 M, concentration(IDP) 0.00402 M, Vmax 0.00012 ± 3.333e-06 mol s^-1 g^-1, Km(Phosphoenolpyruvate) 0.00028 M
  - reverse direction; tissue liver; activated by Mn2+; inhibited by (Z)-3-Bromo-phosphoenolpyruvate; rate law Competitive inhibition; pH 7.5, 25 °C; Km(Phosphoenolpyruvate) 0.00028 M, concentration(Mn2+) 0.004 M, Vmax 0.00012 ± 3.333e-06 mol s^-1 g^-1, concentration(Phosphoenolpyruvate) 4e-05 to 0.002 M, concentration(IDP) 0.00402 M, Ki((Z)-3-Bromo-phosphoenolpyruvate) 6e-06 ± 1e-06 M, concentration(CO2) 0.1 M
  - reverse direction; tissue liver; activated by Mn2+; inhibited by alpha-(Dihydroxyphosphinylmethyl)acrylate; rate law Competitive inhibition; pH 7.5, 25 °C; concentration(IDP) 0.00402 M, Vmax 0.00012 ± 3.333e-06 mol s^-1 g^-1, Km(Phosphoenolpyruvate) 0.00028 M, concentration(Phosphoenolpyruvate) 4e-05 to 0.002 M, concentration(CO2) 0.1 M, concentration(Mn2+) 0.004 M, Ki(alpha-(Dihydroxyphosphinylmethyl)acrylate) 0.00208 ± 0.00088 M
  - reverse direction; tissue liver; activated by Mn2+; inhibited by L-Phospholactate; rate law Competitive inhibition; pH 7.5, 25 °C; concentration(CO2) 0.1 M, concentration(Phosphoenolpyruvate) 4e-05 to 0.002 M, Km(Phosphoenolpyruvate) 0.00028 M, concentration(IDP) 0.00402 M, Vmax 0.00012 ± 3.333e-06 mol s^-1 g^-1, concentration(Mn2+) 0.004 M, Ki(L-Phospholactate) 0.000161 ± 2e-06 M
  - reverse direction; tissue liver; activated by Mn2+; inhibited by D-Phospholactate; rate law Competitive inhibition; pH 7.5, 25 °C; concentration(IDP) 0.00402 M, concentration(Phosphoenolpyruvate) 4e-05 to 0.002 M, Ki(D-Phospholactate) 0.00285 ± 5e-05 M, concentration(CO2) 0.1 M, Km(Phosphoenolpyruvate) 0.00028 M, Vmax 0.00012 ± 3.333e-06 mol s^-1 g^-1, concentration(Mn2+) 0.004 M
  - reverse direction; tissue liver; activated by Mn2+; rate law Irreversible mixed activation; pH 7.5, 25 °C; Activation constant(Mn2+) 1.9e-05 ± 4e-06 M, Activation constant(Mn2+) 6.66e-05 ± 1e-05 M, concentration(Phosphoenolpyruvate) 0 to 0.0004 M, concentration(CO2) 0.1 M, concentration(IDP) 0.00402 M, Kd(Phosphoenolpyruvate) 0.0003 ± 3e-05 M, concentration(Mn2+) 0 to 0.004 M, Vmax 0.00012 ± 3.333e-06 mol s^-1 g^-1
Gallus gallus: phosphoenolpyruvate carboxykinase (GTP) (EC 4.1.1.32), PCK2 (P21642), PCK1 (P05153). Source: Stereospecificity of (E)- and (Z)-phosphoenol-alpha-ketobutyrate with chicken liver phosphoenolpyruvate carboxykinase and related phosphoenolpyruvate-utilizing enzymes (PMID 6277364).
  - reverse direction; tissue liver; activated by Mn2+; inhibited by (E)-Phosphoenol-2-ketobutyrate; rate law Competitive inhibition; pH 7.4, 25 °C; Ki((E)-Phosphoenol-2-ketobutyrate) 1.5e-06 ± 3e-07 M, concentration(IDP) 0.002 M, concentration(Mn2+) 0.004 M, concentration((E)-Phosphoenol-2-ketobutyrate) 0 to 3.48e-06 M, concentration(Phosphoenolpyruvate) 5e-05 to 0.0025 M
  - reverse direction; tissue liver; activated by Mg2+; inhibited by (E)-Phosphoenol-2-ketobutyrate; rate law Competitive inhibition; pH 7.4, 25 °C; Km(Phosphoenolpyruvate) 0.0042 M, concentration(Phosphoenolpyruvate) 5e-05 to 0.0025 M, Ki((E)-Phosphoenol-2-ketobutyrate) 0.0042 ± 0.0005 M, concentration(IDP) 0.002 M, concentration(Mg2+) 0.005 M
  - reverse direction; tissue liver; activated by Mg2+; inhibited by (Z)-Phosphoenol-2-ketobutyrate; rate law Competitive inhibition; pH 7.4, 25 °C; concentration(Mg2+) 0.005 M, concentration(IDP) 0.002 M, concentration(Phosphoenolpyruvate) 5e-05 to 0.0025 M, Ki((Z)-Phosphoenol-2-ketobutyrate) 0.004 ± 0.0006 M, Km(Phosphoenolpyruvate) 0.0042 M
Mus musculus: phosphoenolpyruvate carboxykinase (GTP) (EC 4.1.1.32), Pck1 (Q9Z2V4). Source: Phosphoenolpyruvate carboxykinase in mouse pancreatic islets. ATP-induced changes in sensitivity to Mn2+ activation (PMID 6388641).
  - forward direction; tissue pancreatic islet; activated by Mn2+; pH 7.5, 25 °C; Km(Oxaloacetate) 6e-06 M, concentration(ITP) 0.002 M, concentration(Mn2+) 0.00015 M, concentration(Oxaloacetate) 0.0015 M, Km(ITP) 0.00014 M
Mycobacterium smegmatis: phosphoenolpyruvate carboxykinase (GTP) (EC 4.1.1.32), pckG (Q9AGJ6). Source: A GTP-dependent vertebrate-type phosphoenolpyruvate carboxykinase from Mycobacterium smegmatis (PMID 11278451).
  - reverse direction; cofactor Mn2+; rate law Michaelis-Menten; recombinant; pH 7.2, 37 °C; concentration(IDP) 0.002 M, concentration(Phosphoenolpyruvate) 0.002 M, concentration(CO2) 0.1 M, concentration(Mn2+) 5e-05 to 0.002 M, Vmax/Km(Mn2+) 7.7e+04 M^-1 s^-1, Vmax 0.0001433 ± 3.333e-06 katal g^-1, Km(Mn2+) 0.0001328 ± 1.46e-05 M
  - reverse direction; cofactor Co2+; rate law Michaelis-Menten; recombinant; pH 7.2, 37 °C; concentration(Phosphoenolpyruvate) 0.002 M, concentration(IDP) 0.002 M, concentration(Co2+) 5e-05 to 0.004 M, Vmax 0.0001583 ± 6.667e-06 katal g^-1, concentration(CO2) 0.1 M, Km(Co2+) 0.0002081 ± 3.02e-05 M, Vmax/Km(Co2+) 5.4e+04 M^-1 s^-1
  - reverse direction; activated by 1,4-Dithiothreitol; cofactor Mn2+; rate law Michaelis-Menten; recombinant; pH 7.2, 37 °C; concentration(IDP) 0.002 M, concentration(CO2) 0.1 M, Vmax/Km(Mn2+) 1.02e+05 M^-1 s^-1, concentration(1,4-Dithiothreitol) 0.037 M, Km(Mn2+) 0.0003766 ± 1.69e-05 M, Vmax 0.0005417 ± 8.334e-06 katal g^-1, concentration(Phosphoenolpyruvate) 0.002 M, concentration(Mn2+) 2.5e-05 to 0.002 M
  - reverse direction; activated by 1,4-Dithiothreitol; cofactor Mg2+; rate law Michaelis-Menten; recombinant; pH 7.2, 37 °C; concentration(IDP) 0.002 M, Vmax 8.5e-05 ± 3.333e-06 katal g^-1, concentration(Mg2+) 5e-05 to 0.01 M, Vmax/Km(Mg2+) 1.8e+04 M^-1 s^-1, Km(Mg2+) 0.0003323 ± 4.77e-05 M, concentration(CO2) 0.1 M, concentration(1,4-Dithiothreitol) 0.037 M, concentration(Phosphoenolpyruvate) 0.002 M
  - reverse direction; cofactor Mg2+, Mn2+; rate law Michaelis-Menten; recombinant; pH 7.2, 37 °C; Vmax/Km(Mn2+) 5.25e+05 M^-1 s^-1, concentration(Mg2+) 0.002 M, concentration(CO2) 0.1 M, concentration(IDP) 0.002 M, Vmax 0.000105 ± 5e-06 katal g^-1, concentration(Phosphoenolpyruvate) 0.002 M, concentration(Mn2+) 2e-06 to 0.0001 M, Km(Mn2+) 1.417e-05 ± 2.45e-06 M
  - reverse direction; cofactor Mg2+, Co2+; rate law Michaelis-Menten; recombinant; pH 7.2, 37 °C; concentration(Co2+) 1.25e-07 to 0.0001 M, concentration(Phosphoenolpyruvate) 0.002 M, concentration(IDP) 0.002 M, concentration(Mg2+) 0.002 M, Vmax 0.00014 ± 6.667e-06 katal g^-1, Vmax/Km(Co2+) 1.106e+07 M^-1 s^-1, concentration(CO2) 0.1 M, Km(Co2+) 9e-07 ± 1e-08 M
  - reverse direction; activated by 1,4-Dithiothreitol; cofactor Mn2+, Mg2+; rate law Michaelis-Menten; recombinant; pH 7.2, 37 °C; Vmax 0.000345 ± 8.334e-06 katal g^-1, Km(Mn2+) 2.6e-06 ± 2.6e-07 M, concentration(Mg2+) 0.002 M, concentration(Phosphoenolpyruvate) 0.002 M, concentration(CO2) 0.1 M, Vmax/Km(Mn2+) 9.422e+06 M^-1 s^-1, concentration(IDP) 0.002 M, concentration(Mn2+) 5e-07 to 0.0001 M, concentration(1,4-Dithiothreitol) 0.037 M
  - reverse direction; activated by 1,4-Dithiothreitol; cofactor Mn2+, Mg2+; rate law Michaelis-Menten; recombinant; pH 7.2, 37 °C; Vmax/Km(Phosphoenolpyruvate) 1.13e+05 M^-1 s^-1, concentration(IDP) 0.002 M, concentration(Mn2+) 0.0001 M, concentration(1,4-Dithiothreitol) 0.037 M, Km(Phosphoenolpyruvate) 0.0002452 ± 1.41e-05 M, concentration(Phosphoenolpyruvate) 2.5e-05 to 0.01 M, Vmax 0.0003883 ± 5e-06 katal g^-1, concentration(Mg2+) 0.002 M, concentration(CO2) 0.1 M
  - reverse direction; cofactor Mn2+, Mg2+; rate law Michaelis-Menten; recombinant; pH 7.2, 37 °C; Vmax 0.00015 ± 1.667e-06 katal g^-1, concentration(Mg2+) 0.002 M, concentration(Phosphoenolpyruvate) 2.5e-05 to 0.01 M, concentration(IDP) 0.002 M, concentration(CO2) 0.1 M, concentration(Mn2+) 0.0001 M, Km(Phosphoenolpyruvate) 0.0001617 ± 1.05e-05 M, Vmax/Km(Phosphoenolpyruvate) 6.6e+04 M^-1 s^-1
  - reverse direction; cofactor Co2+, Mg2+; rate law Michaelis-Menten; recombinant; pH 7.2, 37 °C; concentration(Mg2+) 0.002 M, concentration(Co2+) 5e-06 M, Vmax/Km(Phosphoenolpyruvate) 7.6e+04 M^-1 s^-1, concentration(Phosphoenolpyruvate) 2.5e-05 to 0.01 M, Vmax 0.00011 ± 1.667e-06 katal g^-1, Km(Phosphoenolpyruvate) 0.0001025 ± 7.6e-06 M, concentration(IDP) 0.002 M, concentration(CO2) 0.1 M
  - reverse direction; activated by 1,4-Dithiothreitol; cofactor Mn2+, Mg2+; rate law Michaelis-Menten; recombinant; pH 7.2, 37 °C; Vmax 0.000335 ± 3.333e-06 katal g^-1, Vmax/Km(IDP) 8.2e+04 M^-1 s^-1, concentration(IDP) 2.5e-05 to 0.002 M, Km(IDP) 0.0002924 ± 1.01e-05 M, concentration(Mg2+) 0.002 M, concentration(Mn2+) 0.0001 M, concentration(1,4-Dithiothreitol) 0.037 M, concentration(Phosphoenolpyruvate) 0.002 M, concentration(CO2) 0.1 M
  - reverse direction; activated by 1,4-Dithiothreitol; cofactor Mn2+, Mg2+; rate law Michaelis-Menten; recombinant; pH 7.2, 37 °C; concentration(CO2) 0.0015 to 0.1 M, concentration(Phosphoenolpyruvate) 0.002 M, Km(CO2) 0.008291 ± 0.0004653 M, concentration(IDP) 0.002 M, concentration(Mn2+) 0.0001 M, Vmax 0.000225 ± 3.333e-06 katal g^-1, concentration(Mg2+) 0.002 M, concentration(1,4-Dithiothreitol) 0.037 M
  - reverse direction; activated by 1,4-Dithiothreitol; inhibited by 2-Oxoglutarate; cofactor Mn2+, Mg2+; rate law Mixed inhibition; recombinant; pH 7.2, 37 °C; Vmax 0.0003267 ± 6.667e-06 katal g^-1, concentration(Phosphoenolpyruvate) 2.5e-05 to 0.002 M, concentration(IDP) 0.002 M, concentration(1,4-Dithiothreitol) 0.037 M, Ki(2-Oxoglutarate) 0.0534 ± 0.0149 M, concentration(Mn2+) 0.0001 M, concentration(Mg2+) 0.002 M, concentration(2-Oxoglutarate) 0 to 0.01 M, concentration(CO2) 0.1 M, Ki(2-Oxoglutarate) 0.0064 ± 0.001 M, Km(Phosphoenolpyruvate) 0.00026 ± 2e-05 M
  - reverse direction; activated by 1,4-Dithiothreitol; inhibited by Oxalate; cofactor Mn2+, Mg2+; rate law Mixed inhibition; recombinant; pH 7.2, 37 °C; concentration(IDP) 0.002 M, Ki(Oxalate) 0.0028 ± 0.0007 M, Km(Phosphoenolpyruvate) 0.00026 ± 1e-05 M, concentration(Mg2+) 0.002 M, concentration(Phosphoenolpyruvate) 2.5e-05 to 0.002 M, Ki(Oxalate) 0.00028 ± 3e-05 M, concentration(1,4-Dithiothreitol) 0.037 M, Vmax 0.0006433 ± 1.167e-05 katal g^-1, concentration(CO2) 0.1 M, concentration(Mn2+) 0.0001 M, concentration(Oxalate) 0 to 0.0005 M
Ovis aries: phosphoenolpyruvate carboxykinase (GTP) (EC 4.1.1.32). Source: Kinetic studies with cytosol and mitochondrial phosphoenolpyruvate carboxykinases (PMID 5495152).
  - forward direction; tissue liver; cofactor Mn2+; rate law Michaelis-Menten; pH 7, 37 °C; concentration(unknown compound) 6.667e-09 katal l^-1, concentration(ITP) 0.0008 M, concentration(Mn2+) 0.001 M, Km(Oxaloacetate) 2.2e-05 ± 1e-06 M
  - forward direction; tissue liver; cofactor Mg2+; rate law Michaelis-Menten; pH 7, 37 °C; Km(Oxaloacetate) 2e-05 ± 2e-06 M, concentration(Mg2+) 0.001 M, concentration(unknown compound) 2e-08 katal l^-1, concentration(ITP) 0.0008 M
  - forward direction; tissue liver; cofactor Mn2+; rate law Michaelis-Menten; pH 7, 37 °C; concentration(unknown compound) 6.667e-09 katal l^-1, Km(Oxaloacetate) 8.5e-06 ± 8e-07 M, concentration(Mn2+) 0.001 M, concentration(ITP) 0.0008 M
  - forward direction; tissue liver; cofactor Mg2+; rate law Michaelis-Menten; pH 7, 37 °C; concentration(unknown compound) 2e-08 katal l^-1, Km(Oxaloacetate) 2.8e-05 ± 3e-06 M, concentration(ITP) 0.0008 M, concentration(Mg2+) 0.001 M
Rana catesbeiana: phosphoenolpyruvate carboxykinase (GTP) (EC 4.1.1.32). Source: Purification and characterization of cytosol phosphoenolpyruvate carboxykinase from bullfrog (Rana catesbeiana) liver (PMID 314446).
  - reverse direction; tissue liver; rate law Michaelis-Menten; pH 6.3, 37 °C; concentration(CO2) 0.064 M, concentration(Phosphoenolpyruvate) 0.0135 M, Km(IDP) 0.0008 M
  - reverse direction; tissue liver; rate law Michaelis-Menten; pH 7.2, 37 °C; concentration(Phosphoenolpyruvate) 0.0135 M, concentration(CO2) 0.064 M, Km(IDP) 0.0025 M
  - forward direction; tissue liver; rate law Michaelis-Menten; pH 7.2, 37 °C; Km(ITP) 0.004 M, concentration(Oxaloacetate) 0.005 M
  - reverse direction; tissue liver; activated by Mn2+; rate law Catalytic activation; pH 6.3, 37 °C; kcat 17.88 s^-1, EC50(Mn2+) 0.002 M, concentration(Mn2+) 0 to 0.03 M, concentration(IDP) 0.0027 M, concentration(Phosphoenolpyruvate) 0.0135 M, concentration(CO2) 0.064 M
  - forward direction; tissue liver; activated by Mn2+; rate law Catalytic activation; pH 7.2, 37 °C; kcat 39.48 s^-1, concentration(Oxaloacetate) 0.005 M, concentration(ITP) 0.003 M, concentration(Mn2+) 0 to 0.01 M, EC50(Mn2+) 0.0004 M
Rattus norvegicus: phosphoenolpyruvate carboxykinase (GTP) (EC 4.1.1.32).
  - forward direction; pH 7.5, 25 °C; concentration(Oxaloacetate) 0 to 0.0003 M, Km(Oxaloacetate) 2.6e-05 M, concentration(ITP) 0.002 M
  - forward direction; pH 7.5, 25 °C; concentration(ITP) 0 to 0.002 M, Km(ITP) 0.000279 M, concentration(Oxaloacetate) 0.0003 M
  - reverse direction; pH 7.13, 25 °C; concentration(IDP) 0.001 M, concentration(Phosphoenolpyruvate) 0 to 0.002 M, Km(Phosphoenolpyruvate) 4.86e-05 M
  - reverse direction; pH 7.13, 25 °C; concentration(Phosphoenolpyruvate) 0.002 M, concentration(IDP) 0 to 0.001 M, Km(IDP) 7.15e-05 M
Rattus norvegicus: phosphoenolpyruvate carboxykinase (GTP) (EC 4.1.1.32), Pck1 (P07379). Source: Kinetic studies with cytosol and mitochondrial phosphoenolpyruvate carboxykinases (PMID 5495152).
  - forward direction; tissue liver; cofactor Mn2+; rate law Michaelis-Menten; pH 7, 37 °C; concentration(Mn2+) 0.001 M, concentration(Oxaloacetate) 3e-06 to 5e-05 M, concentration(ITP) 0.001 M, Km(Oxaloacetate) 6e-06 to 1e-05 M, concentration(unknown compound) 3.333e-09 to 8.333e-09 katal l^-1
  - forward direction; tissue liver; cofactor Mn2+; rate law Michaelis-Menten; pH 7, 37 °C; concentration(ITP) 0.0008 M, concentration(unknown compound) 6.667e-09 katal l^-1, concentration(Mn2+) 0.001 M, Km(Oxaloacetate) 2.6e-05 ± 1e-06 M
  - forward direction; tissue liver; cofactor Mg2+; rate law Michaelis-Menten; pH 7, 37 °C; concentration(Mg2+) 0.001 M, concentration(ITP) 0.0008 M, concentration(unknown compound) 2e-08 katal l^-1, Km(Oxaloacetate) 2.9e-05 ± 4e-06 M
Saccharomyces cerevisiae: phosphoenolpyruvate carboxykinase (ATP) (EC 4.1.1.49).
  - forward direction; rate law Michaelis-Menten; recombinant; pH 7, 30 °C; concentration(ITP) 0.00017 to 0.0028 M, kcat/Km(ITP) 3e+04 M^-1 s^-1, concentration(Oxaloacetate) 0.0005 M, Km(ITP) 0.000559 ± 9.5e-05 M, kcat 17 ± 1 s^-1
  - reverse direction; rate law Michaelis-Menten; recombinant; pH 6.9, 30 °C; kcat/Km(IDP) 2500 M^-1 s^-1, kcat 4.9 ± 0.3 s^-1, Km(IDP) 0.00198 ± 0.00031 M, concentration(Phosphoenolpyruvate) 0.0025 M, concentration(IDP) 0.0006 to 0.01 M
Sus scrofa: phosphoenolpyruvate carboxykinase (GTP) (EC 4.1.1.32).
  - reverse direction; rate law Michaelis-Menten; pH 7.5, 30 °C; concentration(Phosphoenolpyruvate) 0.003 M, concentration(IDP) 0.003 M, concentration(Mn2+) 0.002 M, concentration(CO2) 0 to 0.05 M, Km(CO2) 0.025 M, Vmax 0.001083 mol s^-1 mol^-1
  - reverse direction; rate law Michaelis-Menten; pH 7.5, 30 °C; concentration(IDP) 0.00125 M, concentration(Phosphoenolpyruvate) 0.00125 M, concentration(CO2) 0 to 0.032 M, concentration(Mn2+) 0.001 M, Km(CO2) 0.016 M, Vmax 0.001017 mol s^-1 mol^-1
  - reverse direction; rate law Michaelis-Menten; pH 7.5, 30 °C; Vmax 0.0007833 mol s^-1 mol^-1, concentration(Mn2+) 0.002 M, Km(Phosphoenolpyruvate) 0.000125 M, concentration(IDP) 0.003 M, concentration(Phosphoenolpyruvate) 0 to 0.00125 M, concentration(CO2) 0.05 M
  - reverse direction; rate law Michaelis-Menten; pH 7.1, 30 °C; concentration(CO2) 0.05 M, concentration(Phosphoenolpyruvate) 0 to 0.00286 M, Vmax 0.00115 mol s^-1 mol^-1, concentration(IDP) 0.00125 M, concentration(Mn2+) 0.001 M, Km(Phosphoenolpyruvate) 0.000286 M
  - reverse direction; rate law Michaelis-Menten; pH 7.58, 30 °C; Vmax 0.0008 mol s^-1 mol^-1, concentration(IDP) 0 to 0.00033 M, concentration(Phosphoenolpyruvate) 0.003 M, Km(IDP) 3.3e-05 M, concentration(CO2) 0.05 M, concentration(Mn2+) 0.002 M
  - reverse direction; rate law Michaelis-Menten; pH 7.1, 30 °C; Km(IDP) 9.8e-05 M, Vmax 0.001083 mol s^-1 mol^-1, concentration(Phosphoenolpyruvate) 0.00125 M, concentration(CO2) 0.05 M, concentration(IDP) 0 to 0.00098 M, concentration(Mn2+) 0.001 M
  - reverse direction; rate law Michaelis-Menten; pH 7.55, 30 °C; concentration(Mn2+) 0 to 0.001 M, Km(Mn2+) 0.000333 M, concentration(CO2) 0.05 M, Vmax 0.00105 mol s^-1 mol^-1, concentration(Phosphoenolpyruvate) 0.003 M, concentration(IDP) 0.003 M
  - reverse direction; rate law Michaelis-Menten; pH 7.55, 30 °C; concentration(CO2) 0.05 M, concentration(IDP) 0.003 M, Vmax 0.00105 mol s^-1 mol^-1, concentration(Phosphoenolpyruvate) 0.003 M, concentration(Mn2+) 0 to 0.000375 M, Km(Mn2+) 1.25e-05 M
  - forward direction; rate law Michaelis-Menten; pH 7.45, 30 °C; Km(Oxaloacetate) 0.00015 M, concentration(ITP) 0.003 M, Vmax 0.0001417 mol s^-1 mol^-1, concentration(Mn2+) 0.0015 M, concentration(unknown compound) 5e-08 to 8.333e-08 katal l^-1
  - forward direction; rate law Michaelis-Menten; pH 7.45, 30 °C; concentration(Mn2+) 0.0015 M, concentration(unknown compound) 5e-08 to 8.333e-08 katal l^-1, Km(ITP) 0.00058 M, concentration(Oxaloacetate) 0.0005 M, Vmax 0.0001383 mol s^-1 mol^-1
  - forward direction; rate law Michaelis-Menten; pH 7.45, 30 °C; concentration(Oxaloacetate) 0.0005 M, concentration(unknown compound) 5e-08 to 8.333e-08 katal l^-1, concentration(ITP) 0.003 M, Km(Mn2+) 0.00043 M, Vmax 0.0001267 mol s^-1 mol^-1
  - forward direction; rate law Competitive product inhibition; pH 7.45, 30 °C; concentration(Oxaloacetate) 0 to 0.0005 M, concentration(Mn2+) 0.0015 M, concentration(CO2) 0 to 0.05 M, concentration(ITP) 0.003 M, Ki(CO2) 0.043 M, concentration(unknown compound) 6.667e-08 katal l^-1
  - forward direction; rate law Michaelis-Menten; pH 6.8, 30 °C; concentration(Mn2+) 0.0026 M, concentration(CO2) 0.05 M, concentration(ITP) 0.003 M, Km(Oxaloacetate) 0.0027 M, concentration(unknown compound) 1.667e-08 to 3.333e-08 katal l^-1, Vmax 8.833e-06 mol s^-1 mol^-1
  - forward direction; rate law Michaelis-Menten; pH 7.3, 30 °C; concentration(unknown compound) 1.667e-08 to 3.333e-08 katal l^-1, concentration(CO2) 0.05 M, Km(Oxaloacetate) 0.00238 M, concentration(ITP) 0.003 M, Vmax 5e-06 mol s^-1 mol^-1, concentration(Mn2+) 0.0026 M
  - forward direction; rate law Michaelis-Menten; pH 6.8, 30 °C; Vmax 3.833e-06 mol s^-1 mol^-1, concentration(Oxaloacetate) 0.002 M, concentration(unknown compound) 1.667e-08 to 3.333e-08 katal l^-1, concentration(CO2) 0.05 M, concentration(Mn2+) 0.0026 M, Km(ITP) 8.5e-05 M
  - forward direction; rate law Michaelis-Menten; pH 7.3, 30 °C; concentration(CO2) 0.05 M, concentration(Mn2+) 0.0026 M, Vmax 2.167e-06 mol s^-1 mol^-1, Km(ITP) 0.000192 M, concentration(unknown compound) 1.667e-08 to 3.333e-08 katal l^-1, concentration(Oxaloacetate) 0.002 M
  - forward direction; rate law Michaelis-Menten; pH 7.3, 30 °C; concentration(unknown compound) 1.667e-08 to 3.333e-08 katal l^-1, Km(Mn2+) 0.0008 M, Vmax 2.333e-06 mol s^-1 mol^-1, concentration(ITP) 0.003 M, concentration(CO2) 0.05 M, concentration(Oxaloacetate) 0.002 M
  - forward direction; rate law Michaelis-Menten; pH 6.8, 30 °C; concentration(unknown compound) 1.667e-08 to 3.333e-08 katal l^-1, Vmax 5.167e-06 mol s^-1 mol^-1, concentration(Mn2+) 0.0026 M, Km(CO2) 0.016 M, concentration(ITP) 0.003 M, concentration(Oxaloacetate) 0.002 M
  - forward direction; rate law Michaelis-Menten; pH 8, 30 °C; concentration(unknown compound) 1.667e-08 to 3.333e-08 katal l^-1, concentration(Mn2+) 0.0026 M, Km(CO2) 0.036 M, Vmax 1.333e-06 mol s^-1 mol^-1, concentration(Oxaloacetate) 0.002 M, concentration(ITP) 0.003 M
  - forward direction; rate law Michaelis-Menten; pH 7.3, 30 °C; concentration(ITP) 0.003 M, Vmax 4.5e-06 mol s^-1 mol^-1, concentration(unknown compound) 1.667e-08 to 3.333e-08 katal l^-1, Km(CO2) 0.027 M, concentration(Mn2+) 0.0026 M, concentration(Oxaloacetate) 0.002 M

Reaction: ITP + Oxaloacetate <-> Phosphoenolpyruvate + CO2 + IDP (SABIO-RK)